Curated lipid reactions of one Bacillus subtilis subsp. subtilis str. 168 enzyme (SwissLipids):

- dihydroxyacetone phosphate + NADH + H(+) => sn-glycerol 1-phosphate + NAD(+) [RHEA:21414]

Name of this entry: egsA (Glycerol-1-phosphate dehydrogenase [NAD(P)+], P94527), Bacillus subtilis subsp. subtilis str. 168.